pheophorbide a oxygenase
KEGG ortholog K13071
Symbol: PAO, ACD1
EC: 1.14.15.17

## Reactions catalysed
Pheophorbide a + 2 Reduced ferredoxin + 2 H+ + Oxygen <=> Red chlorophyll catabolite + 2 Oxidized ferredoxin (R08921)

## Pathways
Porphyrin metabolism (map00860)
Biosynthesis of secondary metabolites (map01110)

## Functional classification
Enzymes > 1. Oxidoreductases > 1.14  Acting on paired donors, with incorporation or reduction of molecular oxygen > 1.14.15  With reduced iron-sulfur protein as one donor, and incorporation of one atom of oxygen into the other donor > 1.14.15.17  pheophorbide a oxygenase

## Genes in model organisms
Arabidopsis thaliana (thale cress): ACD1
Oryza sativa japonica (Japanese rice): 4331611

## Cross-references
GO: 0032441

## References
Pruzinska A et al. Chlorophyll breakdown: pheophorbide a oxygenase is a Rieske-type iron-sulfur protein, encoded by the accelerated cell death 1 gene. Proc Natl Acad Sci U S A 100:15259-64 (2003) doi:10.1073/pnas.2036571100
Tanaka R et al. The Arabidopsis-accelerated cell death gene ACD1 is involved in oxygenation of pheophorbide a: inhibition of the pheophorbide a oxygenase activity does not lead to the "stay-green" phenotype in Arabidopsis. Plant Cell Physiol 44:1266-74 (2003) doi:10.1093/pcp/pcg172
